Ligand: triazine compound PC1
Type: synthetic organic

Targets:
- PKR1 [PROKR1] (antagonist, selective; pKi 7.7; human; PMID 19006379)
- PKR2 [PROKR2] (antagonist; pKi 5.8; human; PMID 19006379)